Pathway figure: Cirrhosis, bile acids and gut microbiota
Paper: Cirrhosis, bile acids and gut microbiota. Jason M Ridlon, et al. Gut Microbes. 2013 Sep 1;4(5):382-387. PMC3839982, F3

Caption: Figure 3. A model for the relationship between bile acids, the microbiome and cirrhosis. In healthy individuals, cholesterol is primarily converted to CA and CDCA by the neutral bile acid biosynthetic pathway. Sufficient quantities of bile salts enter the small intestine to prevent dysbiosis and the release of inflammatory markers (i.e., LPS). Bile acid 7α-dehydroxylating bacteria are found in normal range (103–105 cells per gram wet weight), and the ratio of secondary to primary bile acids in stool is high. In cirrhosis, the neutral pathway is repressed due to downregulation of CYP7A1 by proinflammatory cytokines, and the acidic pathway is the primary pathway for bile acid synthesis. Dysbiosis occurs due to lower concentration of bile salts entering the small bowel. This dybiosis is characterized by inflammation due to an increase in organisms with potent LPS such as members of the Enterobacteriaceae. The population of 7α-dehydroxylating bacteria in the colon is hypothesized to decrease due to lower levels of primary bile acids which are thought to serve the as an energy source. Consequently, ratio of secondary/primary bile acids is low in cirrhosis.
